Organism: Homo sapiens

Complexes listed under this subunit:
- [this subunit] x4 [PDB; PDB:5xqi]

Subunit: ROGDI